Reaction catalysed:
- carbon disulfide + 2 H2O = 2 hydrogen sulfide + CO2 + 2 H(+)
Rhea reactions: carbon disulfide + 2 H2O = 2 hydrogen sulfide + CO2 + 2 H(+) (RHEA:38143)
Cofactors recorded on its proteins: Zn(2+) (4)
Pathways recorded on its proteins:
- Sulfur metabolism; hydrogen sulfide biosynthesis (4)

Swiss-Prot proteins (4 in 3 organisms):
- Acidianus sp. (strain A1-3): csh (G0WXL9)
- Acidithiobacillus thiooxidans (Thiobacillus thiooxidans): csh (S5FT07), csh (S5FU55)
- Saccharolobus solfataricus (strain ATCC 35092 / DSM 1617 / JCM 11322 / P2) (Sulfolobus solfataricus): SSO1214 (Q97YU3)

This is EC 3.13.1.5, carbon disulfide hydrolase.
Other names: carbon disulfide lyase; CS2-converting enzyme; CS2 hydrolase
Class: Hydrolases (EC 3.-.-.-) > Acting on carbon-sulfur bonds (EC 3.13.-.-) > Acting on carbon-sulfur bonds (EC 3.13.1.-)
Comments:
- The hyperthermophilic archaeon Acidianus sp. A1-3 obtains energy by the conversion of carbon disulfide to hydrogen sulfide, with carbonyl sulfide as an intermediate.
- Formerly EC 4.4.1.27.
